Curated chemical-gene interactions, Comparative Toxicogenomics Database
Organism: Homo sapiens

The compound results in decreased expression of mRNA:
- CYP11A1, CYP17A1, STAR, SULT2A1 (PMID 16014403)

Interactions in context:
- the compound binds to and results in decreased activity of CRHR1 protein (PMID 16014403)

Compound: antalarmin (MeSH C103016)
